Candidate Homo sapiens genes, from OCR of the figure and alias matching: SLC5A2, PARP1, COL11A2, PARP2, PARP3, PARP4, PARP6, PARP8, PARP9, PARP10, PARP11, PARP12, PARP14, PARP15, PARP16, TNKS, TNKS2, TIPARP, CWC27, PPIA, PPIB, PPIC, PPID, PPIE, PPIF, PPIH, PPIL1, PPIL2, PPIL3, PPIL4, PPIL6, PPWD1, PPIAL4A, PPIAL4C, PPIAL4G, NLRP3, MAPK1, MAPK3, MAPK11, MAPK12, MAPK13, MAPK14, MAPK8, MAPK9, MAPK10, CRK, AIMP2, GRAP2, AHSA1, POLDIP2, PINK1

Caption: Graphical overview of emerging cardioprotective strategies in myocardial infarction (MI). The central panel illustrates key intracellular signaling pathways involved in IRI and cardioprotection, including RISK, SAFE, NO/cGMP, SFKs, PINK1, p38 MAPK, Hippo–YAP, and the NLRP3 inflammasome. Surrounding segments summarize major therapeutic domains under investigation. Novel pharmacological therapies include SGLT2 inhibitors, necrostatins, PARP inhibitors, cyclophilin D blockers, and NLRP3 inhibitors. Mechanical interventions comprise ischemic conditioning, left ventricular unloading, intracoronary hypothermia, and supersaturated oxygen (SSO₂). Cell- and organelle-based approaches involve non-coding RNAs, extracellular vesicles, and mitochondrial transplantation. Future research strategies emphasize personalized therapies, multi-target approaches, optimization of timing and delivery, and computational modeling
Paper: Insights in ischemia/reperfusion injury and cardioprotection: neglected and emerging pathways and therapeutic targets for a personalized therapy. Pasquale Pagliaro, et al. Basic Res Cardiol. 2026 Mar 13;121(3). PMC13186818, F3
Pathway figure: Graphical overview of emerging cardioprotective strategies in myocardial infarction (MI)
